Organism: Gloeobacter violaceus (strain ATCC 29082 / PCC 7421)

Member: Fructose-1,6-bisphosphatase class 1, gene fbp (glr3129), UniProt Q7NGN9, EC 3.1.3.11
  beta-D-fructose 1,6-bisphosphate + H2O = beta-D-fructose 6-phosphate + phosphate [RHEA:11064]
  Cofactors: Mg(2+)
  Location: Cytoplasm
  Evidence for the pathway: by sequence model
Member: D-fructose 1,6-bisphosphatase class 2/sedoheptulose 1,7-bisphosphatase, gene glr3342, UniProt Q7NG31, EC 3.1.3.11, 3.1.3.37
  beta-D-fructose 1,6-bisphosphate + H2O = beta-D-fructose 6-phosphate + phosphate [RHEA:11064]
  D-sedoheptulose 1,7-bisphosphate + H2O = D-sedoheptulose 7-phosphate + phosphate [RHEA:17461]
  Cofactors: Mn(2+)

Pathway: Calvin cycle (carbohydrate biosynthesis) in Gloeobacter violaceus (strain ATCC 29082 / PCC 7421).
